Type: protein
Organism: Homo sapiens

Curated causal relations that act on it:
1. MAPK1 (Mitogen-activated protein kinase 1) up-regulates the activity of [this protein] by phosphorylation at Thr143 (CSAPSPStPSFQPPQ).
  Evidence (PMID 11883936; Rattus norvegicus, PC-12 cell): NGFI-B is an inducible orphan nuclear receptor that initiates apoptosis. Growth factors such as EGF activate the MAP kinase ERK, whose activity may determine if a cell survives or undergoes apoptosis. EGF stimulation of cells leads to phosphorylation of threonine in NGFI-B. Thr-142 of NGFI-B is comprised in a consensus MAP kinase site and was identified as a preferred substrate for ERK2 (but not ERK1) in vitro.
2. AKT (protein family: AKT1, AKT2, AKT3) down-regulates the activity of [this protein] by phosphorylation at Ser351 (GRRGRLPsKPKQPPD).
  Evidence (PMID 11274386; Homo sapiens, T-lymphocyte): We show that akt interacts with nur77 and inactivates nur77 by phosphorylation at ser-350
3. AKT1 (RAC-alpha serine/threonine-protein kinase) down-regulates the activity of [this protein] by phosphorylation at Ser351 (GRRGRLPsKPKQPPD).
  Evidence (PMID 11274386; Homo sapiens): We show that akt interacts with nur77 and inactivates nur77 by phosphorylation at ser-350
4. MAPK8 (Mitogen-activated protein kinase 8) down-regulates [this protein] by phosphorylation at Ser95 (TSSSSATsPASASFK).
  Evidence (PMID 17023523; Homo sapiens): We also identified the exact phosphorylation site of jnk to be serine 95 at the n terminus of tr3, around which a classical jnk phosphorylation motif exists. Furthermore, we demonstrated that tr3 phosphorylation by jnk coincided with its ubiquitination and degradation, resulting in the loss of its mitogenic activity.
5. RPS6KA2 (Ribosomal protein S6 kinase alpha-2) down-regulates the activity of [this protein] by phosphorylation at Ser351 (GRRGRLPsKPKQPPD).
  Evidence (PMID 11883936; Rattus norvegicus; From PMID 9395454: We have shown that the in vitro phosphorylation of Ser350 located within the "A-box," a motif necessary for DNA binding by NGFI-B, results in a decrease in the binding of NGFI-B to its response element): Phosphorylation of a residue in the DNA-binding region (Ser-350 of NGFI-B and 354 of Nur77) has been described in detail to have effect on the transcriptional function of the protein [11, 24]. Growth-related kinase pp90rsk, but not ERK1 (pp44mapk), was shown to phosphorylate recombinant Nur77 in vitro in the DNA binding domain, but not the amino-terminus, using an immune complex kinase as- say [11].
6. NR3C1 (Glucocorticoid receptor) represses the expression of [this protein] by transcriptional regulation (indirect).
  Evidence (PMID 15591535; Homo sapiens): Our data suggest a mechanism for transrepression between two nuclear receptors, gr and ngfi-b.
7. RARA (Retinoic acid receptor alpha) represses the expression of [this protein] by transcriptional regulation (indirect).
  Evidence (PMID 10772826; Homo sapiens): Retinoic acid and its receptors repress the expression and transactivation functions of nur77
8. TRIM13 (E3 ubiquitin-protein ligase TRIM13) destabilizes [this protein] by ubiquitination.
  Evidence (PMID 30224829; Homo sapiens): These results suggest that Trim13 activity mediates Nur77 ubiquitination, leading to its degradation.
9. RPS6KA3 (Ribosomal protein S6 kinase alpha-3) acts, with unknown effect, on [this protein] by phosphorylation at Ser351 (GRRGRLPsKPKQPPD).
  Evidence (PMID 16223362; Homo sapiens, HEK-293 cell): In the present paper, we have re-examined the phosphorylation of Nur77 on Ser354. Using a combination of cell-permeable kinase inhibitors and mouse knockin mutations, we show that Nur77 is phosphorylated by RSK in response to mitogenic stimulation of cells. Phosphorylation of Nur77 on Ser354 did not, however, appear to affect the transcriptional activity of Nur77, or its ability to bind 14-3-3 proteins in vivo.
10. RPS6KA5 (Ribosomal protein S6 kinase alpha-5) acts, with unknown effect, on [this protein] by phosphorylation at Ser351 (GRRGRLPsKPKQPPD).
  Evidence (PMID 16223362; Homo sapiens, HEK-293 cell): In the present paper, we have re-examined the phosphorylation of Nur77 on Ser354. Using a combination of cell-permeable kinase inhibitors and mouse knockin mutations, we show that Nur77 is phosphorylated by RSK in response to mitogenic stimulation of cells. Phosphorylation of Nur77 on Ser354 did not, however, appear to affect the transcriptional activity of Nur77, or its ability to bind 14-3-3 proteins in vivo.

Regulated entity: NR4A1
Identifier: P22736
Protein name: Nuclear receptor subfamily 4immunitygroup A member 1